Atypical chemokine receptors
Organism: Homo sapiens
Source: HGNC, mainclass

Members (7):
1. ACKR1, ACKR2, ACKR3, ACKR4, CCRL2, GPR182, PITPNM3